Organism: Homo sapiens

Regulation collected from pathway and interaction resources:
- ADGRE5 (Adhesion G protein-coupled receptor E5) acts on [this gene product] [CellPhoneDB, HINT, HPMR, HPRD, ICELLNET, connectomeDB2020; PMID 11297558, 33992645, 12417446, 10540231, 23447688]
- FYN (Tyrosine-protein kinase Fyn) acts on [this gene product] [HPRD, PhosphoPoint, SPIKE; PMID 1385527, 16713569]
- LCK (Tyrosine-protein kinase Lck) acts on [this gene product] [HPRD, PhosphoPoint, SPIKE; PMID 1385527, 16189514]
- AHR (Aryl hydrocarbon receptor) represses transcription of [this gene product] [ExTRI, NTNU.Curated; PMID 22553215]
- FOXP3 (Forkhead box protein P3) regulates transcription of [this gene product] [HTRIdb; PMID 20554955]
- KLF4 (Krueppel-like factor 4) induces transcription of [this gene product] [ExTRI, GEREDB, NTNU.Curated; PMID 18435741]
- KLF5 (Krueppel-like factor 5) induces transcription of [this gene product] [ExTRI, GEREDB, NTNU.Curated; PMID 18435741]
- SP1 (Transcription factor Sp1) induces transcription of [this gene product] [ExTRI, NTNU.Curated; PMID 16951346]
- TRIM28 (Transcription intermediary factor 1-beta) regulates transcription of [this gene product] [PAZAR; PMID 17542650]
- hsa-miR-27a targets the mRNA of [this gene product] [miRTarBase; PMID 36741376]
- Small molecules without a cited paper, each acts on [this gene product]: 444795 [CancerDrugsDB]
- Binding partners, no direction known: CD14 [HPRD, InnateDB, SPIKE; PMID 11745332, 16189514]; [this gene product] [HINT, HPRD; PMID 12499389, 14734808, 27013439, 9804811]

Intercellular roles and location: adhesion, cell adhesion, cell surface, cell surface ligand, extracellular, intracellular, peripheral, plasma membrane, plasma membrane peripheral, plasma membrane transmembrane, receptor, secreted, transmembrane

Target: CD55
Identifier: P08174
Protein name: Complement decay-accelerating factor